Organism: Aspergillus niger (strain ATCC MYA-4892 / CBS 513.88 / FGSC A1513)

Member: Beta-mannosidase A, gene mndA, UniProt A2QWU9, EC 3.2.1.25
  Hydrolysis of terminal, non-reducing beta-D-mannose residues in beta-D-mannosides.
  Location: Secreted
Member: Beta-mannosidase B, gene mndB, UniProt A2QYN2, EC 3.2.1.25
  Hydrolysis of terminal, non-reducing beta-D-mannose residues in beta-D-mannosides.

Pathway: N-glycan degradation (glycan metabolism) in Aspergillus niger (strain ATCC MYA-4892 / CBS 513.88 / FGSC A1513).
